An enzyme class
Reactions measured:
- L-Methionine S-oxide + Reduced benzyl viologen <-> H2O + L-Methionine + Oxidized benzyl viologen

EC 1.8.4.13, L-methionine (S)-S-oxide reductase (SABIO-RK enzyme)
Other names: L-methionine:thioredoxin-disulfide S-oxidoreductase; fSMsr; methyl sulfoxide reductase I and II; acetylmethionine sulfoxide reductase; methionine sulfoxide reductase; L-methionine:oxidized-thioredoxin S-oxidoreductase; methionine-S-oxide reductase; free-methionine (S)-S-oxide reductase
Class: Oxidoreductases > Acting on a sulfur group of donors > With a disulfide as acceptor